MIBiG BGC0003290: 6-methoxy-7,8- dihydroxy-1-methylnaphtho [2,3-c] furan-9-one (NOC-IBR1), 6,7-dimethoxy-8-hydroxy- 1-methylnaphtho [2,3-c] furan-9-one (NOC-IBR2)

Organism: Nocardia sp. CS682  (NCBI taxon 1047172)
Biosynthetic class: PKS, Type II
Locus: CP029710.1, positions 800427-826419. Evidence linking the locus to the compound: Gene expression correlated with compound production [doi:10.3390/ijms25168847]; Knock-out studies [doi:10.3390/ijms25168847]
Annotation: completeness partial, quality questionable.

Compounds
- 6-methoxy-7,8- dihydroxy-1-methylnaphtho [2,3-c] furan-9-one (NOC-IBR1): C14H12O5, 260.0685 Da; SMILES COC1=C(O)C(O)=C(C(C2=C(C)OC=C2C3)=O)C3=C1; bioactivity: Antibiotic (antibacterial) (tested, not observed), Cytotoxicity (tested, not observed); structure evidence: NMR [doi:10.3390/ijms25168847]
- 6,7-dimethoxy-8-hydroxy- 1-methylnaphtho [2,3-c] furan-9-one (NOC-IBR2): C15H14O5, 274.0841 Da; SMILES COC1=C(OC)C(O)=C(C(C2=C(C)OC=C2C3)=O)C3=C1; bioactivity: Antibiotic (antibacterial) (tested, not observed), Cytotoxicity (tested, not observed); structure evidence: NMR [doi:10.3390/ijms25168847]

Annotated genes
- FnqA (QBS39313.1): Esterase
- FnqB (QBS39314.1): Ferredoxin
- FnqC (QBS39315.1): cytochrome P450
- FnqD (QBS39316.1): Flavin reductase
- FnqE1 (QBS45536.1): Acyl-carrier protein (ACP)
- FnqE2 (QBS39317.1): PKS II-KSα
- FnqE3 (QBS39318.1): PKSII-KSβ
- FnqF (QBS39319.1): LuxR C-terminal-related transcriptional regulator
- FnqG (QBS39320.1): SnoaL-like domain protein
- FnqH (QBS39321.1): FAD oxidase
- FnqI (QBS45537.1): Bayer-Villiger monoxygenaseE
- FnqJ (QBS39323.1): Hydrolase
- FnqK (QBS39324.1): acetyl-CoA carboxylase, carboxyltransferase subunit beta
- FnqL (QBS39325.1): acetyl-CoA carboxylase biotin carboxylase subunit
- FnqM (QBS39326.1): lipocalin-like domain-containing protein
- FnqN (QBS39327.1): Alpha/beta hydrolase
- FnqO (QBS39328.1): AfsR/SARP family transcriptional regulator
- FnqP (QBS39329.1): Helix-turn-helix transcriptional regulator
- FnqQ (QBS39330.1): aromatase/cyclase
- FnqR (QBS39331.1): Cyclase family protein
- FnqS (QBS45538.1): acetyl-CoA carboxylase biotin carboxyl carrier protein subunit

References: doi:10.3390/ijms25168847